Data on one enzyme class from the literature (BRENDA) (part 3 of 3)
Reaction: 2-phospho-D-glycerate = 3-phospho-D-glycerate

Crystal structure:
- crystals of iPGAM complexed with 3-phosphoglycerate and Co2+, hanging-drop vapor diffusion, crystallization drops contain equal volumes of reservoir and enzyme solution, 5 mg/ml iPGAM, 1.5 mM 3-phosphoglycerate, 50 mM NaCl, 0.01 mM CoCl2 in 20 mM TEA buffer, pH 7.4, crystals diffract to 1.9 A; Leishmania mexicana [Poonperm 2003]
- crystals of iPGM complexed with 3-phosphoglycerate and Mn2+ at 1.9 A resolution; Geobacillus stearothermophilus [Jedrzejas 2000]
- crystals of wild-type and S62A mutant at 1.4 A resolution; Geobacillus stearothermophilus [Rigden 2003]
- hanging drop vapor diffusion method, using 0.2 M NaCl, 0.1 M Bis/Tris pH 6.3 and 25% (w/v) polyethylene glycol 3350; Staphylococcus aureus [Roychowdhury 2015]
- iPGAM crystallized with 3-phosphoglycerate or 2-phosphoglycerate at high and low cobalt concentrations (4 mM and 0.01 mM), hanging drop vapor diffusion method, using 0.08 M ammonium acetate, 0.04 M trisodium citrate dihydrate pH 6.0, and 24% (w/v) PEG 4000; Leishmania mexicana [Nowicki 2009]
- methionyl and selenomethionyl phosphoglycerate mutase, vapor drop hanging diffusion, mixing equal volumes of protein solution, i.e. 50 mg/ml protein in 150 mM 3-phosphoglycerate, pH 7.4 and reservoir solution containing 2 M ammonium sulfate, 25 mM zinc acetate, 20 mM cesium chloride, 15 mM 2-mercaptoethanol, 3% polyethylene glycol 200 and 50 mM Tris-HCl, pH 7.4, crystals diffract to 2.5 A resolution; Geobacillus stearothermophilus [Chander 1999]
- protein is composed of two structural and functiional domains, the phosphatase and the transferase. Comparison with the structurally similar domains of in Bacillus stearothermophilus; Bacillus anthracis [Nukui 2007]
- purified recombinant His-tagged enzyme, hanging drop vapour diffusion method, mixing of 0.003 ml of 8 mg/ml protein solution containing 20 mM Tris-acetate-EDTA, pH 7.4, 50 mM NaCl, 001 mM CoCl2, with 0.003 ml of reservoir solution containing 0.05 M ammonium sulfate, 0.1 M Bis-Tris, pH 6.1, and 25% w/v PEG 3350, 18°C, X-ray diffraction structure determination and analysis at 2.3 A resolution; Trypanosoma brucei [Mercaldi 2012]
- sitting drop vapor diffusion method, using either 0.1 M HEPES pH 7.5, 20% (w/v) polyethylene glycol 10000 or 0.2 M NaCl, 0.1 M bis-Tris pH 6.5, 25% (w/v) polyethylene glycol 3350, at 25°C; Staphylococcus aureus [Roychowdhury 2014]
- space group R32, resolution of 2.2 A; Pyrococcus horikoshii [Lokanath 2006]

Cloning:
- expressed in Escherichia coli (inactive unsoluble protein) and Kluyveromyces lactis (active enzyme); Wolbachia sp. [Foster 2009]
- expressed in Escherichia coli BL21(DE3) cells; Brugia malayi [Singh 2014]
- expressed in Escherichia coli BL21-Codon Plus (DE3) cells; Leishmania donovani [Tandon 2018]
- expressed in Escherichia coli BLR(DE3) cells; Entamoeba histolytica, Leishmania donovani [la Cruz 2018, Singh 2018]
- expressed in Escherichia coli C2566/T7 cells; Wolbachia endosymbiont of Dirofilaria immitis, Dirofilaria immitis [Li 2011]
- expressed in Escherichia coli M15 (pREP4) cells; Staphylococcus aureus [Roychowdhury 2014]
- expression in Escherichia coli; Leishmania mexicana, Geobacillus stearothermophilus, Trypanosoma brucei, Pyrococcus furiosus, Methanocaldococcus jannaschii, Pyrococcus horikoshii, Bacillus anthracis, Thermoplasma acidophilum, Saccharolobus solfataricus [Poonperm 2003, Jedrzejas 2000, Chevalier 2000, van der Oost 2002, Rigden 2003, Lokanath 2006, Nukui 2007, Johnsen 2007, Graham 2002, Haferkamp 2011]
- expression in Escherichia coli with C-terminal His-tag; Leishmania mexicana [Guerra 2004]
- expression in Escherichia coli with His-tag; Archaeoglobus fulgidus [Johnsen 2007]
- expression in Escherichia coli with His6-tag; Caenorhabditis elegans, Brugia malayi [Zhang 2004]
- expression of C-terminally His-tagged enzyme in Escherichia coli strain C2566/T7; Wolbachia sp. [Li 2011]
- expression of C-terminally His6-tagged enzyme in Escherichia coli strain C2566/T7; Dirofilaria immitis [Li 2011]
- expression of native and selenomethionyl phosphoglycerate mutase in Escherichia coli; Geobacillus stearothermophilus [Chander 1999]
- His-tagged enzyme is expressed in Escherichia coli BL21 cells; Leishmania mexicana [Nowicki 2009]
- recombinant expression of the His-tagged enzyme in Escherichia coli strain BL21(DE3); Trypanosoma brucei [Mercaldi 2012]

Purification:
- amylose column chromatography; Wolbachia sp. [Foster 2009]
- HiTrap nickel chelating column chromatography and HiTrap Q column chromatography; Wolbachia endosymbiont of Dirofilaria immitis, Dirofilaria immitis [Li 2011]
- metal affinity Talon column chromatography; Leishmania mexicana [Nowicki 2009]
- Ni-NTA agarose column chromatography; Brugia malayi, Leishmania donovani [Singh 2014, Tandon 2018]
- Ni-NTA bead chromatography; Leishmania donovani [Singh 2018]
- Ni-NTA column chromatography; Entamoeba histolytica [la Cruz 2018]
- Ni-NTA Sepharose column chromatography and Superdex 200 gel filtration; Staphylococcus aureus [Roychowdhury 2014]
- partially purified; Saccharolobus solfataricus [Potters 2003]
- partialy purified; Bacillus subtilis, Micrococcus luteus, Streptomyces coelicolor, Clostridium perfringens, Staphylococcus saprophyticus, Sporosarcina ureae, Planococcus citreus [Chander 1998]
- recombinant His-tagged enzyme from Escherichia coli strain BL21(DE3) by metal affinity chromatography and gel filtration; Trypanosoma brucei [Mercaldi 2012]
- recombinant His6-tagged enzyme from Escherichia coli strain C2566/T7 by nicke affinity chromatography, dialysis and anion exchange chromatography; Wolbachia sp. [Li 2011]
- recombinant His6-tagged enzyme from Escherichia coli strain C2566/T7 by nickel affinity chromatography, dialysis and anion exchange chromatography; Dirofilaria immitis [Li 2011]
- recombinant iPGAM; Leishmania mexicana, Trypanosoma brucei [Poonperm 2003, Chevalier 2000]
- recombinant iPGM; Geobacillus stearothermophilus, Pyrococcus furiosus, Methanocaldococcus jannaschii [Jedrzejas 2000, van der Oost 2002]
- recombinant phosphoglycerate mutase; Geobacillus stearothermophilus [Rigden 2003, Chander 1999]
- recombinant protein; Bacillus anthracis [Nukui 2007]
- recombinant protein expressed in Escherichia coli; Pyrococcus horikoshii [Lokanath 2006]

Renaturation:
- inactivation by EDTA is reversible by incubation with CoCl2, but not MnCl2, FeSO4, CuSo4,NiCl2, ZnCl2; Leishmania mexicana [Guerra 2004]
- inhibition of enzyme by vanadate may be partially reversed by EDTA; Thermoplasma acidophilum [Johnsen 2007]
- metal ions do not reactivate the enzyme after denaturation with guanidine-HCl; Triticum aestivum, Aspergillus nidulans, Neurospora crassa [Johnson 1988]
- reactivation of EDTA-treated enzyme by Mn2+. Several activation-deactivation cycles can be elicited; Priestia megaterium [Kuhn 1993]

Application:
- drug development (TbiPGAM is an attractive molecular target for drug development, the apoenzyme conformation described here provides opportunities for its use in structure-based drug design approaches); Trypanosoma brucei [Mercaldi 2012]
- medicine (drug target for novel anti-filarial therapies that selectively target the Wolbachia endosymbiont of Brugia malayi); Wolbachia sp. [Foster 2009]
- medicine (the enzyme is a potential vaccine candidate against visceral leishmaniasis); Leishmania donovani [Tandon 2018]

Organism:
- wheat; Triticum aestivum [Rose 1980]

Enzyme: EC 5.4.2.12: phosphoglycerate mutase (2,3-diphosphoglycerate-independent).
Names used:
- 2,3-biphosphoglycerate-independent phosphoglycerate mutase; Arabidopsis thaliana [Zhao 2011]
- 2,3-bisphosphoglycerate-independent phosphoglycerate mutase; Oryza sativa Japonica Group [Lin 2019]
- 2,3-diphosphoglycerate-independent phosphoglycerate mutase; Saccharolobus solfataricus [Potters 2003]
- 2,3BPG-independent PGAM; Ustilago maydis [Saavedra 2008]
- 3-phosphoglycerate mutase; Ustilago maydis [Saavedra 2008]
- apgM; Saccharolobus solfataricus [Haferkamp 2011]
- co-factor-independent phosphoglycerate mutase; Leishmania donovani [Singh 2018]
- cofactor independent phosphoglycerate mutase; Brugia malayi [Singh 2014]
- cofactor-independent phosphoglycerate mutase; Dirofilaria immitis, Wolbachia sp., Staphylococcus aureus, Leishmania donovani, Caenorhabditis elegans, Brugia malayi [Li 2011, Roychowdhury 2015, Tandon 2018, Crowther 2014]
- cofactor-independent phosphoglycerate mutase 1; Leishmania mexicana [Nowicki 2009]
- independent PGAM; Trypanosoma brucei [Mercaldi 2012]
- independent PGM (the enzyme requires 2,3-bisphosphoglycerate as a cofactor); Wolbachia endosymbiont of Dirofilaria immitis, Dirofilaria immitis [Li 2011]
- iPGAM; Leishmania mexicana, Trypanosoma brucei, Arabidopsis thaliana, Leishmania donovani, Caenorhabditis elegans, Brugia malayi, Oryza sativa Japonica Group [Poonperm 2003, Chevalier 2000, Nowicki 2009, Mercaldi 2012, Zhao 2011, Singh 2018, Tandon 2018, Crowther 2014, Lin 2019]
- iPGM; Geobacillus stearothermophilus, Wolbachia sp., Dirofilaria immitis, Staphylococcus aureus, Brugia malayi [Jedrzejas 2000, Rigden 2003, Foster 2009, Li 2011, Roychowdhury 2014, Singh 2014, Roychowdhury 2015]
- iPGM (i.e. 2,3-bisphosphoglycerate independent phosphoglycerate mutase); Methanocaldococcus jannaschii [van der Oost 2002]
- iPGM (i.e. cofactor independent phosphoglycerate mutase); Pyrococcus furiosus [van der Oost 2002]
- iPGM (the enzyme requires 2,3-bisphosphoglycerate as a cofactor); Wolbachia endosymbiont of Dirofilaria immitis, Dirofilaria immitis [Li 2011]
- MJ0010 (locus name); Methanocaldococcus jannaschii [Graham 2002]
- MJ1612 (locus name); Methanocaldococcus jannaschii [Graham 2002]
- PGAM; Ustilago maydis, Entamoeba histolytica [Saavedra 2008, la Cruz 2018]
- PGM; Bacillus subtilis, Micrococcus luteus, Streptomyces coelicolor, Clostridium perfringens, Staphylococcus saprophyticus, Sporosarcina ureae, Planococcus citreus, Geobacillus stearothermophilus, Wolbachia endosymbiont of Dirofilaria immitis, Dirofilaria immitis [Chander 1998, Chander 1999, Li 2011]
- PH0037; Pyrococcus horikoshii [Lokanath 2006]
- SSO0417; Saccharolobus solfataricus [Haferkamp 2011]
- TCM12; Oryza sativa Japonica Group [Lin 2019]

References:
[Rose 1980] Rose, Z.B. The enzymology of 2,3-bisphosphoglycerate (1980), Adv. Enzymol. Relat. Areas Mol. Biol., 51, 211-253.
[Johnson 1988] Johnson, C.M.; Price, N.C. Do metal ions promote the re-activation of the 2,3-bisphosphoglycerate-independent phosphoglycerate mutases? (1988), Biochem. J., 252, 111-117.
[Poonperm 2003] Poonperm, B.; Guerra, D.G.; McNae, I.W.; Fothergill-Gilmore, L.A.; Walkinshaw, M.D. Expression, purification, crystallization and preliminary crystallographic analysis of Leishmania mexicana phosphoglycerate mutase (2003), Acta Crystallogr. Sect. D, 59, 1313-1316.
[Chander 1998] Chander, M.; Setlow, B.; Setlow, P. The enzymatic activity of phosphoglycerate mutase from gram-positive endospore-forming bacteria requires Mn2+ and is pH sensitive (1998), Can. J. Microbiol., 44, 759-767.
[Jedrzejas 2000] Jedrzejas, M.J.; Chander, M.; Setlow, P.; Krishnasamy, G. Structure and mechanism of action of a novel phosphoglycerate mutase from Bacillus stearothermophilus (2000), EMBO J., 19, 1419-1431.
[Chevalier 2000] Chevalier, N.; Rigden, D.J.; Van Roy, J.; Opperdoes, F.R.; Michels, P.A. Trypanosoma brucei contains a 2,3-bisphosphoglycerate independent phosphoglycerate mutase (2000), Eur. J. Biochem., 267, 1464-1472.
[van der Oost 2002] van der Oost, J.; Huynen, M.A.; Verhees, C.H. Molecular characterization of phosphoglycerate mutase in archaea (2002), FEMS Microbiol. Lett., 212, 111-120.
[Potters 2003] Potters, M.B.; Solow, B.T.; Bischoff, K.M.; Graham, D.E.; Lower, B.H.; Helm, R.; Kennelly, P.J. Phosphoprotein with phosphoglycerate mutase activity from the archaeon Sulfolobus solfataricus (2003), J. Bacteriol., 185, 2112-2121.
[Rigden 2003] Rigden, D.J.; Lamani, E.; Mello, L.V.; Littlejohn, J.E.; Jedrzejas, M.J. Insights into the catalytic mechanism of cofactor-independent phosphoglycerate mutase from X-ray crystallography, simulated dynamics and molecular modeling (2003), J. Mol. Biol., 328, 909-920.
[Chander 1999] Chander, M.; Setlow, P.; Lamani, E.; Jedrzejas, M.J. Structural studies on a 2,3-diphosphoglycerate independent phosphoglycerate mutase from Bacillus stearothermophilus (1999), J. Struct. Biol., 126, 156-165.
[Guerra 2004] Guerra, D.G.; Vertommen, D.; Fothergill-Gilmore, L.A.; Opperdoes, F.R.; Michels, P.A. Characterization of the cofactor-independent phosphoglycerate mutase from Leishmania mexicana mexicana. Histidines that coordinate the two metal ions in the active site show different susceptibilities to irreversible chemical modification (2004), Eur. J. Biochem., 271, 1798-1810.
[Zhang 2004] Zhang, Y.; Foster, J.M.; Kumar, S.; Fougere, M.; Carlow, C.K. Cofactor-independent phosphoglycerate mutase has an essential role in Caenorhabditis elegans and is conserved in parasitic nematodes (2004), J. Biol. Chem., 279, 37185-37190.
[Lokanath 2006] Lokanath, N.K.; Kunishima, N. Purification, crystallization and preliminary X-ray crystallographic analysis of the archaeal phosphoglycerate mutase PH0037 from Pyrococcus horikoshii OT3 (2006), Acta Crystallogr. Sect. F, 62, 788-790.
[Kuhn 1993] Kuhn, N.J.; Setlow, B.; Setlow, P. Manganese(II) activation of 3-phosphoglycerate mutase of Bacillus megaterium: pH-sensitive interconversion of active and inactive forms (1993), Arch. Biochem. Biophys., 306, 342-349.
[Nukui 2007] Nukui, M.; Mello, L.V.; Littlejohn, J.E.; Setlow, B.; Setlow, P.; Kim, K.; Leighton, T.; Jedrzejas, M.J. Structure and molecular mechanism of Bacillus anthracis cofactor-independent phosphoglycerate mutase: a crucial enzyme for spores and growing cells of Bacillus species (2007), Biophys. J., 92, 977-988.
[Johnsen 2007] Johnsen, U.; Schoenheit, P. Characterization of cofactor-dependent and cofactor-independent phosphoglycerate mutases from Archaea (2007), Extremophiles, 11, 647-657.
[Saavedra 2008] Saavedra, E.; Ramos-Casillas, L.E.; Marin-Hernandez, A.; Moreno-Sanchez, R.; Guerra-Sanchez, G. Glycolysis in Ustilago maydis (2008), FEMS Yeast Res., 8, 1313-1323.
[Foster 2009] Foster, J.M.; Raverdy, S.; Ganatra, M.B.; Colussi, P.A.; Taron, C.H.; Carlow, C.K. The Wolbachia endosymbiont of Brugia malayi has an active phosphoglycerate mutase: a candidate target for anti-filarial therapies (2009), Parasitol. Res., 104, 1047-1052.
[Nowicki 2009] Nowicki, M.W.; Kuaprasert, B.; McNae, I.W.; Morgan, H.P.; Harding, M.M.; Michels, P.A.; Fothergill-Gilmore, L.A.; Walkinshaw, M.D. Crystal structures of Leishmania mexicana phosphoglycerate mutase suggest a one-metal mechanism and a new enzyme subclass (2009), J. Mol. Biol., 394, 535-543.
[Li 2011] Li, Z.; Galvin, B.D.; Raverdy, S.; Carlow, C.K. Identification and characterization of the cofactor-independent phosphoglycerate mutases of Dirofilaria immitis and its Wolbachia endosymbiont (2011), Vet. Parasitol., 176, 350-356.
[Mercaldi 2012] Mercaldi, G.F.; Pereira, H.M; Cordeiro, A.T.; Michels, P.A.M.; Thiemann, O.H. Structural role of the active-site metal in the conformation of Trypanosoma brucei phosphoglycerate mutase (2012), FEBS J., 279, 2012-2021.
[Graham 2002] Graham, D.E.; Xu, H.; White, R.H. A divergent archaeal member of the alkaline phosphatase binuclear metalloenzyme superfamily has phosphoglycerate mutase activity (2002), FEBS Lett., 517, 190-194.
[Zhao 2011] Zhao, Z.; Assmann, S.M. The glycolytic enzyme, phosphoglycerate mutase, has critical roles in stomatal movement, vegetative growth, and pollen production in Arabidopsis thaliana (2011), J. Exp. Bot., 62, 5179-5189.
[Haferkamp 2011] Haferkamp, P. Biochemical studies of enzymes involved in glycolysis of the thermoacidophilic crenarchaeon Sulfolobus solfataricus (2011), PH. D. Thesis Universität Duisburg-Essen, 2011, 0000.
[Roychowdhury 2014] Roychowdhury, A.; Kundu, A.; Gujar, A.; Bose, M.; Das, A.K. Expression, purification, crystallization and preliminary X-ray diffraction studies of phosphoglycerate mutase from Staphylococcus aureus NCTC8325 (2014), Acta Crystallogr. Sect. F, 70, 53-56 .
[Singh 2014] Singh, P.; Kushwaha, S.; Rana, A.; Misra-Bhattacharya, S. Cofactor independent phosphoglycerate mutase of Brugia malayi induces a mixed Th1/Th2 type immune response and inhibits larval development in the host (2014), BioMed Res. Int., 2014, 590281 .
[Roychowdhury 2015] Roychowdhury, A.; Kundu, A.; Bose, M.; Gujar, A.; Mukherjee, S.; Das, A. Complete catalytic cycle of cofactor-independent phosphoglycerate mutase involves a spring-loaded mechanism (2015), FEBS J., 282, 1097-1110 .
[la Cruz 2018] la Cruz, A.; Sanabria-Chanaga, E.; Yepez-Mulia, L.; Castillo, R.; Hernandez-Campos, A.; Najera, H.; Avitia-Dominguez, C.; Sierra-Campos, E.; Valdez-Solana, M.; Tellez-Valencia, A. Structural characterization, biochemical, inhibition and computational studies of Entamoeba histolytica phosphoglycerate mutase finding hits for a new antiamoebic drug (2018), Med. Chem. Res., 27, 1705-1716 .
[Singh 2018] Singh, M.; Jamal, F.; Dubey, A.; Shivam, P.; Kumari, S.; Pushpanjal, P.; Ahmed, G.; Dikhit, M.; Narayan, S.; Das, V.; Pandey, K.; Sinha, K.; Das, P.; Singh, S. Co-factor-independent phosphoglycerate mutase of Leishmania donovani modulates macrophage signalling and promotes T-cell repertoires bearing epitopes for both MHC-I and MHC-II (2018), Parasitology, 145, 292-306 .
[Tandon 2018] Tandon, R.; Chandra, S.; Baharia, R.; Misra, P.; Das, S.; Rawat, K.; Siddiqi, M.; Sundar, S.; Dube, A. Molecular, biochemical characterization and assessment of immunogenic potential of cofactor-independent phosphoglycerate mutase against Leishmania donovani A step towards exploring novel vaccine candidate (2018), Parasitology, 145, 508-526 .
[Crowther 2014] Crowther, G.; Booker, M.; He, M.; Li, T.; Raverdy, S.; Novelli, J.; He, P.; Dale, N.; Fife, A.; Barker Jr., R.; Kramer, M.; Van Voorhis, W.; Carlow, C.; Wang, M. Cofactor-independent phosphoglycerate mutase from nematodes has limited druggability, as revealed by two high-throughput screens (2014), PLoS Negl. Trop. Dis., 8, e2628 .
[Lin 2019] Lin, D.; Zhang, L.; Mei, J.; Chen, J.; Piao, Z.; Lee, G.; Dong, Y. Mutation of the rice TCM12 gene encoding 2,3-bisphosphoglycerate-independent phosphoglycerate mutase affects chlorophyll synthesis, photosynthesis and chloroplast development at seedling stage at low temperatures (2019), Plant Biol., 21, 585-594.